DLG3: pathway-derived functional interactions
Reactome functional interaction network. Organism: Homo sapiens.

DLG3 acts on [catalysis] HRAS, KRAS, NRAS.
DLG3 acts on and is acted on by [activation, catalysis] GRIA1, GRIA2.
DLG3 acts on and is acted on by [activation] GRIA3, GRIA4.
DLG3 is acted on by [catalysis] SRC.
DLG3 is functionally linked, without direction, to [same complex, same reaction] CALM3.
DLG3 is functionally linked, without direction, to [same complex, shared input] ACTN2, BEGAIN, CAMK2A, CAMK2B, CAMK2D, CAMK2G, DBNL, DLG4, DLGAP1, DLGAP2, DLGAP3, DLGAP4, GRIN1, GRIN2A, GRIN2B, GRIN2C, GRIN2D, GRM1, GRM5, HOMER1, HOMER2, HOMER3, LRFN1, LRFN2, LRFN4, LRRC7, NBEA, NEFL, NLGN1, NLGN2, NLGN3, NLGN4X, NLGN4Y, NRCAM, NRXN1, NRXN2, NRXN3, PDLIM5, RASGRF1, RASGRF2, SHANK1, SHANK2, SHANK3, SIPA1L1.
DLG3 is functionally linked, without direction, to [same complex] DLG1, GRIK1, GRIK2, GRIK3, GRIK4, NCALD.
DLG3 is inhibited by (-) [inhibition] ERBB4, NRG1.